NR5A1 (Homo sapiens): relations recorded in PhosphoSitePlus

NR5A1 has its phosphorylation controlled by CDK7 [PMID 14596681, 15523052, 17901130, 19995909, 35592512]; CLK1 [PMID 14596681, 15523052, 17901130, 19995909, 35592512]; CLK4 [PMID 14596681, 15523052, 17901130, 19995909, 35592512]; MAPK1 [PMID 14596681, 15523052, 17901130, 19995909, 35592512].